iACB23LX: Novel high-quality model of A. baumannii ATCC 17978 (BioModels MODEL2309120001): Fatty acid biosynthesis
Organism: Acinetobacter baumannii ATCC 17978
34 reactions and 17 genes.

1. Acetyl-CoA carboxylase (ACCOAC), EC 6.4.1.2
   Acetyl-CoA + ATP + Bicarbonate → ADP + H+ + Malonyl CoA + Phosphate  (cytosol)
   Genes: YP_001085040.1 or (YP_001083659.1 and YP_001084300.1) or (YP_001083659.1 and YP_001084403.1) or (YP_001083659.1 and YP_001085040.1) or (YP_001084300.1 and YP_001085039.1) or (YP_001084300.1 and YP_001085040.1) or (YP_001084300.1 and YP_001085877.1) or (YP_001084403.1 and YP_001085039.1) or (YP_001084403.1 and YP_001085040.1) or (YP_001084403.1 and YP_001085877.1) or (YP_001085039.1 and YP_001085040.1) or (YP_001085040.1 and YP_001085877.1)

2. Malonyl-CoA-ACP transacylase (MCOATA), EC 2.3.1.-, 2.3.1.0, 2.3.1.39, 2.3.1.85, 2.3.1.86
   Acyl carrier protein + Malonyl CoA → Malonyl-[acyl-carrier protein] + Coenzyme A  (cytosol)
   Genes: YP_001083857.1

3. Beta-ketoacyl-ACP synthase (KAS14), EC 2.3.1.-, 2.3.1.179, 2.3.1.180, 2.3.1.41, 2.3.1.85, 2.3.1.86
   Acetyl-ACP + 2 H+ + Malonyl-[acyl-carrier protein] → Acetoacetyl-ACP + Acyl carrier protein + CO2  (cytosol)
   Genes: YP_001083175.1 or YP_001083897.1

4. (3R)-3-hydroxybutanoyl-[acyl-carrier protein]:NADP+ oxidoreductase (R04533)
   Acetoacetyl-ACP + Nicotinamide adenine dinucleotide phosphate - reduced → (R)-3-Hydroxybutanoyl-[acyl-carrier protei_c + Nicotinamide adenine dinucleotide phosphate  (cytosol)
   Genes: YP_001083858.1 or YP_001085090.1 or YP_001084439.1 or YP_001084887.1

5. butyryl-[acyl-carrier protein]:malonyl-[acyl-carrier-protein] C-acyltransferase (decarboxylating) (R04952)
   Butyryl-[acp]; + Malonyl-[acyl-carrier protein] + H+ → 3-Oxohexanoyl-[acyl-carrier protei_c + CO2 + Acyl carrier protein  (cytosol)
   Genes: YP_001083175.1 or YP_001083897.1

6. 3-oxoacyl-[acyl-carrier-protein] reductase (n-C6:0) (3OAR60), EC 1.1.1.100, 2.3.1.-, 2.3.1.85, 2.3.1.86
   3-Oxohexanoyl-[acyl-carrier protei_c + H+ + Nicotinamide adenine dinucleotide phosphate - reduced → (R)-3-Hydroxyhexanoyl-[acyl-carrier protein] + Nicotinamide adenine dinucleotide phosphate  (cytosol)
   Genes: YP_001083858.1 or YP_001085090.1 or YP_001084439.1 or YP_001084887.1

7. 3-hydroxyacyl-[acyl-carrier-protein] dehydratase (3HAD60), EC 2.3.1.-, 2.3.1.85, 2.3.1.86, 4.2.1.58, 4.2.1.59
   (R)-3-Hydroxyhexanoyl-[acyl-carrier protein] → H2O + Trans-Hex-2-enoyl-[acyl-carrier protei_c  (cytosol)
   Genes: YP_001084995.1

8. hexanoyl-[acp]:NAD+ trans-2-oxidoreductase (R04955)
   Trans-Hex-2-enoyl-[acyl-carrier protei_c + Nicotinamide adenine dinucleotide - reduced + H+ → Hexanoyl-[acp]; + Nicotinamide adenine dinucleotide  (cytosol)
   Genes: YP_001083589.1

9. hexanoyl-[acyl-carrier protein]:malonyl-[acyl-carrier-protein] C-acyltransferase (decarboxylating) (R04957)
   Hexanoyl-[acp]; + Malonyl-[acyl-carrier protein] + H+ → 3-Oxooctanoyl-[acyl-carrier protei_c + CO2 + Acyl carrier protein  (cytosol)
   Genes: YP_001083175.1 or YP_001083897.1

10. 3-oxoacyl-[acyl-carrier-protein] reductase (n-C8:0) (3OAR80), EC 1.1.1.100, 2.3.1.-, 2.3.1.85, 2.3.1.86
   3-Oxooctanoyl-[acyl-carrier protei_c + H+ + Nicotinamide adenine dinucleotide phosphate - reduced → (R)-3-Hydroxyoctanoyl-[acyl-carrier protein] + Nicotinamide adenine dinucleotide phosphate  (cytosol)
   Genes: YP_001083858.1 or YP_001085090.1 or YP_001084439.1 or YP_001084887.1

11. 3-hydroxyacyl-[acyl-carrier-protein] dehydratase (3HAD80), EC 2.3.1.-, 2.3.1.85, 2.3.1.86, 4.2.1.58, 4.2.1.59, 4.2.1.61
   (R)-3-Hydroxyoctanoyl-[acyl-carrier protein] → H2O + Trans-Oct-2-enoyl-[acyl-carrier protei_c  (cytosol)
   Genes: YP_001084995.1

12. octanoyl-[acp]:NAD+ trans-2-oxidoreductase (R04958)
   Trans-Oct-2-enoyl-[acyl-carrier protei_c + Nicotinamide adenine dinucleotide - reduced + H+ → Octanoyl-[acp]; + Nicotinamide adenine dinucleotide  (cytosol)
   Genes: YP_001083589.1

13. Octanoyl-[acyl-carrier protein]:malonyl-[acyl-carrier-protein] C-acyltransferase (decarboxylating) (R04960)
   Octanoyl-[acp]; + Malonyl-[acyl-carrier protein] + H+ → 3-Oxodecanoyl-[acyl-carrier protei_c + CO2 + Acyl carrier protein  (cytosol)
   Genes: YP_001083175.1 or YP_001083897.1

14. 3-oxoacyl-[acyl-carrier-protein] reductase (n-C10:0) (3OAR100), EC 1.1.1.100, 2.3.1.-, 2.3.1.85, 2.3.1.86
   3-Oxodecanoyl-[acyl-carrier protei_c + H+ + Nicotinamide adenine dinucleotide phosphate - reduced → (R)-3-Hydroxydecanoyl-[acyl-carrier protein] + Nicotinamide adenine dinucleotide phosphate  (cytosol)
   Genes: YP_001083858.1 or YP_001085090.1 or YP_001084439.1 or YP_001084887.1

15. 3-hydroxyacyl-[acyl-carrier-protein] dehydratase (3HAD100), EC 2.3.1.-, 2.3.1.85, 2.3.1.86, 4.2.1.58, 4.2.1.59, 4.2.1.60, 4.2.1.61
   (R)-3-Hydroxydecanoyl-[acyl-carrier protein] → H2O + Trans-Dec-2-enoyl-[acyl-carrier protei_c  (cytosol)
   Genes: YP_001084995.1

16. decanoyl-[acp]:NAD+ trans-2-oxidoreductase (R04961)
   Trans-Dec-2-enoyl-[acyl-carrier protei_c + Nicotinamide adenine dinucleotide - reduced + H+ → Decanoyl-[acp]; + Nicotinamide adenine dinucleotide  (cytosol)
   Genes: YP_001083589.1

17. Decanoyl-[acyl-carrier protein]:malonyl-[acyl-carrier-protein] C-acyltransferase (decarboxylating) (R04963)
   Decanoyl-[acp]; + Malonyl-[acyl-carrier protein] + H+ → 3-Oxododecanoyl-[acyl-carrier protei_c + CO2 + Acyl carrier protein  (cytosol)
   Genes: YP_001083175.1 or YP_001083897.1

18. 3-oxoacyl-[acyl-carrier-protein] reductase (n-C12:0) (3OAR120), EC 1.1.1.100, 2.3.1.-, 2.3.1.85, 2.3.1.86
   3-Oxododecanoyl-[acyl-carrier protei_c + H+ + Nicotinamide adenine dinucleotide phosphate - reduced → (R)-3-Hydroxydodecanoyl-[acyl-carrier protein] + Nicotinamide adenine dinucleotide phosphate  (cytosol)
   Genes: YP_001083858.1 or YP_001085090.1 or YP_001084439.1 or YP_001084887.1

19. 3-hydroxyacyl-[acyl-carrier-protein] dehydratase (3HAD120), EC 2.3.1.-, 2.3.1.85, 2.3.1.86, 4.2.1.58, 4.2.1.59, 4.2.1.60, 4.2.1.61
   (R)-3-Hydroxydodecanoyl-[acyl-carrier protein] → H2O + Trans-Dodec-2-enoyl-[acyl-carrier protein]  (cytosol)
   Genes: YP_001084995.1

20. decanoyl-[acp]:NADP+ trans-2-oxidoreductase (R04962)
   Trans-Dec-2-enoyl-[acyl-carrier protei_c + Nicotinamide adenine dinucleotide phosphate - reduced + H+ → Decanoyl-[acp]; + Nicotinamide adenine dinucleotide phosphate  (cytosol)
   Genes: YP_001083589.1

21. octanoyl-[acp]:NADP+ trans-2-oxidoreductase (R04959)
   Trans-Oct-2-enoyl-[acyl-carrier protei_c + Nicotinamide adenine dinucleotide phosphate - reduced + H+ → Octanoyl-[acp]; + Nicotinamide adenine dinucleotide phosphate  (cytosol)
   Genes: YP_001083589.1

22. hexanoyl-[acp]:NADP+ trans-2-oxidoreductase (R04956)
   Trans-Hex-2-enoyl-[acyl-carrier protei_c + Nicotinamide adenine dinucleotide phosphate - reduced + H+ → Hexanoyl-[acp]; + Nicotinamide adenine dinucleotide phosphate  (cytosol)
   Genes: YP_001083589.1

23. Tetradecanoyl-[acyl-carrier protein]:malonyl-[acyl-carrier-protein] C-acyltransferase (decarboxylating) (R04968)
   Tetradecanoyl-[acp]; + Malonyl-[acyl-carrier protein] + H+ → 3-Oxohexadecanoyl-[acyl-carrier protei_c + CO2 + Acyl carrier protein  (cytosol)
   Genes: YP_001083175.1 or YP_001083897.1

24. 3-oxoacyl-[acyl-carrier-protein] reductase (n-C16:0) (3OAR160), EC 1.1.1.100, 2.3.1.-, 2.3.1.85, 2.3.1.86
   3-Oxohexadecanoyl-[acyl-carrier protei_c + H+ + Nicotinamide adenine dinucleotide phosphate - reduced → R-3-hydroxypalmitoyl-[acyl-carrier protein] + Nicotinamide adenine dinucleotide phosphate  (cytosol)
   Genes: YP_001083858.1 or YP_001085090.1 or YP_001084439.1 or YP_001084887.1

25. 3-hydroxyacyl-[acyl-carrier-protein] dehydratase (n-C16:0) (3HAD160), EC 2.3.1.-, 2.3.1.85, 2.3.1.86, 4.2.1.59, 4.2.1.61
   R-3-hydroxypalmitoyl-[acyl-carrier protein] → Trans-Hexadec-2-enoyl-[acyl-carrier protein] + H2O  (cytosol)
   Genes: YP_001084995.1

26. Fatty acid  CoA ligase  hexadecanoate (FACOAL160), EC 6.2.1.3
   ATP + Coenzyme A + Hexadecanoate (n-C16:0) → AMP + Palmitoyl-CoA (n-C16:0CoA) + Diphosphate  (cytosol)
   Genes: YP_001083461.1 or YP_001084408.1

27. 3-oxoacyl-[acyl-carrier-protein] reductase (n-C14:0) (3OAR140), EC 1.1.1.100, 2.3.1.-, 2.3.1.85, 2.3.1.86
   3-Oxotetradecanoyl-[acyl-carrier protein] + H+ + Nicotinamide adenine dinucleotide phosphate - reduced → (R)-3-Hydroxytetradecanoyl-[acyl-carrier protein] + Nicotinamide adenine dinucleotide phosphate  (cytosol)
   Genes: YP_001083858.1 or YP_001085090.1 or YP_001084439.1 or YP_001084887.1

28. 3-hydroxyacyl-[acyl-carrier-protein] dehydratase (n-C14:0) (3HAD140), EC 2.3.1.-, 2.3.1.85, 2.3.1.86, 4.2.1.59, 4.2.1.61
   (R)-3-Hydroxytetradecanoyl-[acyl-carrier protein] → Trans-Tetradec-2-enoyl-[acyl-carrier protein] + H2O  (cytosol)
   Genes: YP_001084995.1

29. tetradecanoyl-[acp]:NAD+ trans-2-oxidoreductase (R04966)
   Trans-Tetradec-2-enoyl-[acyl-carrier protein] + Nicotinamide adenine dinucleotide - reduced + H+ → Tetradecanoyl-[acp]; + Nicotinamide adenine dinucleotide  (cytosol)
   Genes: YP_001083589.1

30. tetradecanoyl-[acp]:NADP+ trans-2-oxidoreductase (R04967)
   Trans-Tetradec-2-enoyl-[acyl-carrier protein] + Nicotinamide adenine dinucleotide phosphate - reduced + H+ → Tetradecanoyl-[acp]; + Nicotinamide adenine dinucleotide phosphate  (cytosol)
   Genes: YP_001083589.1

31. 3-hydroxyacyl-[acyl-carrier-protein] dehydratase (n-C18:0) (3HAD180), EC 2.3.1.-, 4.2.1.-, 4.2.1.61
   (R)-3-Hydroxyoctadecanoyl-[acyl-carrier protein] → Trans-octadec-2-enoyl-[acyl-carrier protein] + H2O  (cytosol)
   Genes: YP_001084995.1

32. octadecanoyl-[acp]:NAD+ trans-2-oxidoreductase (R07765)
   Trans-octadec-2-enoyl-[acyl-carrier protein] + Nicotinamide adenine dinucleotide - reduced + H+ → Octadecanoyl-[acyl-carrier protein]; + Nicotinamide adenine dinucleotide  (cytosol)
   Genes: YP_001083589.1

33. butyryl-[acp]:NAD+ trans-2-oxidoreductase (R04429)
   But-2-enoyl-[acyl-carrier protei_c + Nicotinamide adenine dinucleotide - reduced + H+ → Butyryl-[acp]; + Nicotinamide adenine dinucleotide  (cytosol)
   Genes: YP_001083589.1

34. butyryl-[acp]:NADP+ trans-2-oxidoreductase (R04430)
   But-2-enoyl-[acyl-carrier protei_c + Nicotinamide adenine dinucleotide phosphate - reduced + H+ → Butyryl-[acp]; + Nicotinamide adenine dinucleotide phosphate  (cytosol)
   Genes: YP_001083589.1

Genes: YP_001085040.1, YP_001083659.1, YP_001084300.1, YP_001084403.1, YP_001085039.1, YP_001085877.1, YP_001083461.1, YP_001084408.1, YP_001083857.1, YP_001083175.1, YP_001083897.1, YP_001083858.1, YP_001085090.1, YP_001084439.1, YP_001084887.1, YP_001084995.1, YP_001083589.1